# KCNE3 (potassium voltage-gated channel subfamily E regulatory subunit 3)

Organism: Homo sapiens
Source: PhosphoSitePlus regulatory sites

Modified sites with a known effect (1):
- S82 phosphorylation: LILGYTRsRKVDKRS | domain ISK_Channel | function: activity, induced; activity, inhibited | note: KCNE3-S82A channels was not altered in the  presence of E2; S82A rundown much more rapidly than the non-mutated channels; controls KCNE3-Kv3.4 channel opening | PMID 16449802; 21911611

Protein type: Channel, potassium
UniProt: Q9Y6H6
